Pathway figure: Small-molecule drug repurposing to target DNA damage repair and response pathways
Paper: Small-molecule drug repurposing to target DNA damage repair and response pathways. Jacqueline A. Brinkman, et al. Semin Cancer Biol. ;68:230-241. PMC7483256, F3
Text mining of the figure suggests these Homo sapiens genes: XRCC4, LIG4, WRN, MRE11, LIG3, POLE, XRCC1, ATM, BRCA2, BRCA1, EXO1, RAD51, BLM, XRCC3, XRCC2, RMI1

Caption: Targeting DNA double strand break repair pathways. Double strand breaks (DSBs) are potentially lethal lesions which can be repaired by multiple pathways. A. Nonhomologous end-joining (NHEJ) is the primary repair mechanism for DSB repair throughout the cell cycle. Binding of the Ku70/Ku80 heterodimer recruits the DNA-PKcs signaling kinase and Artemis end-processing nuclease. DNA polymerases fill gaps and then the nicks are sealed by the XRCC4-Ligase4 complex to complete repair. Repurposed drugs thought to target NHEJ may affect damage detection, end processing and/or ligation. B. Microhomology mediated end-joining (MMEJ) is an error-prone DSB repair pathway that serves as a “backup” for NHEJ. In a process that depends on PARP activity and MRE11/RAD50/XRS1 (MRN), 5′ ends can be resected by MRE11 and CtIP. When sequences of microhomology are exposed (marked in red), the two 3′ overhangs may anneal. After fill-in and trimming by Polymerase θ, nicks are sealed by Ligase 1 and Ligase 3, often resulting in insertion or deletion (indel) mutations. Repurposed drugs that suppress indels may have value in favoring homology-directed repair by CRISPR/Cas9. C. Homologous recombination (HR) uses the sister chromatid as a template for repair and is thus restricted to S/G2 phase. As in MMEJ, DSBs are recognized by the MRN complex, but resection of the 5′ end leads to assembly of RPA and then RAD51 on the 3′ strand. In a process driven by BRCA1, other factors and DNA polymerases, the homology search by the RAD51 nucleofilament enables priming off the 3′ end to copy the complementary sequence on the sister chromatid (marked in blue) across the break site. The two 3′ ends anneal and are trimmed and ligated to complete precise repair. Most repurposed drugs that inhibit HR appear to target RAD51 and/or BRCA1, redirecting repair to MMEJ.
